Relations of Homo sapiens RBMY1J in Comparative Toxicogenomics Database, through Pathway Commons

RBMY1J is affected by benzo[a]pyrene [PMID 27901495]; temozolomide [PMID 31758290].